Automatic matches of the figure's words to Homo sapiens gene names (unchecked): BAX, TNF, ATF6, GRP

Caption: Mechanism of action of NPs alleviates MIRI in cardiomyocytes through PI3K/Akt signaling pathway
Paper: Natural Products Targeting PI3K/AKT in Myocardial Ischemic Reperfusion Injury: A Scoping Review. Syarifah Aisyah Syed Abd Halim, et al. Pharmaceuticals (Basel). 2023 May;16(5). PMC10221447, F3
Pathway figure: Natural Products Targeting PI3K/AKT in Myocardial Ischemic Reperfusion Injury: A Scoping Review
